EC 1.10.3.4: o-aminophenol oxidase (BRENDA)
Reaction: 4 2-aminophenol + 3 O2 = 2 2-aminophenoxazin-3-one + 6 H2O
Synonyms: 2-aminophenol:oxygen oxidoreductase, esophenoxazine synthase, GriF, isophenoxazine synthase, o-aminophenol oxidase, o-aminophenol:O2 oxidoreductase, oxidase, o-aminophenol, phenoxazinone synthase, PHS, PhsA
KEGG pathways: Tryptophan metabolism
MetaCyc pathways: actinomycin D biosynthesis

Nair, P.M.; Vaidyanathan, C.S. Isophenoxazine synthase (1964), Biochim. Biophys. Acta, 81, 507-516.
Organisms: Tecoma stans
Cofactors: FAD (flavoprotein, requires FAD for maximal activity)
Metals and ions: Mn2+ (40% activation at 5 mM)
Inhibitors (-): Atebrin (95% inhibition at 0.5 mM, inhibition reversed by FAD); Co2+ (60% inhibition at 1 mM); cyanide (40% inhibition at 1 mM); Fe3+ (70% inhibition at 1 mM); Hg2+ (56% inhibition at 0.5 mM); Mg2+ (60% inhibition at 1 mM); p-chloromercuribenzoate (60% inhibition at 0.5 mM, inhibition reversed by glutathione)
Source tissue: leaf
pH optimum: 6.2
pH range: 4.6-7.6 (pH 4.6: about 50% of maximum activity, pH 7.6: about 65% of maximum activity)
Temperature optimum: 45 °C

Nair, P.M.; Vining, I.C. Isophenoxazine synthase apoenzyme from Pygnoporus coccineus (1965), Biochim. Biophys. Acta, 96, 318-327.
Organisms: Trametes coccinea
Protein: wood-rotting fungus
Substrates and products: 2 2-aminophenol + 2 O2 -> isophenoxazine + 2 H2O + H2O2 (oxidation of o-aminophenol to o-quinoneimine and subsequent condensation of o-aminophenol to 2-amino-3H-isophenoxazin-3-one in absence of Mn2+ requires about 1 mol of riboflavin 5'-phosphate per mol of o-aminophenol oxidized, in presence of Mn2+ riboflavin 5'-phosphate acts as catalyst)
Cofactors: FAD no action as cofactor; riboflavin 5'-monophosphate (holoenzyme reconstituted by addition of riboflavin 5'-phosphate and Mn2+)
Metals and ions: Mn2+ (holoenzyme reconstituted by addition of riboflavin and Mn2+ required for maximal activity, ineffective in absence of FMN)
Inhibitors (-): ascorbic acid; CuSO4; cysteine; FeSO4; glutathione; N-ethylmaleimide; Na3AsO3; NaBH4; o-aminophenol (substrate inhibition above 0.6 mM); p-chloromercuribenzoate
KM: 0.264 mM for FMN
Source tissue: mycelium
Crystal structure: apoenzyme
Purification: partial

Rao, P.V.S.; Vaidyanathan, C.S. Studies on the metabolism of o-aminophenol. Purification and properties of isophenoxazine synthase from Bauhenia monandra (1967), Arch. Biochem. Biophys., 118, 388-394.
Organisms: Bauhinia monandra
Protein: leguminous plant
Reaction and mechanism: 4 2-aminophenol + 3 O2 = 2 2-aminophenoxazin-3-one + 6 H2O (discussion of mechanism, isophenoxazine may be formed by a secondary condensation from the initial oxidation product)
Natural substrates and products: involved in biosynthesis of catechol
Substrates and products: 2 2-aminophenol + 2 O2 -> isophenoxazine + 2 H2O + H2O2 (highly specific for o-aminophenol, not: related compounds (e.g. 3-hydroxyanthranilic acid, 3-hydroxy-kynurenine, p-aminophenol, catechol))
Cofactors: no cofactor requirement
Metals and ions: no metal requirement
Inhibitors (-): 2,3-Dimercaptopropanol; 3-hydroxyanthranilic acid (competitive); Ag+; anthranilic acid (competitive); ascorbic acid; Atebrin (slightly inhibitory); azide; Cu2+; cyanide; cysteine; Fe2+; glutathione; Hg2+; N-ethylmaleimide (no effect); p-hydroxymercuribenzoate (reversed by glutathione or cysteine)
KM: 0.75 mM for o-aminophenol
Specific activity: 56.1 µmol/min/mg
pH optimum: 6.2
Temperature optimum: 40 °C
Stability: stable to extensive dialysis against cyanide or EDTA
Storage: -20°C, stable for at least 1 month

Suzuki, H.; Furusho, Y.; Higashi, T.; Ohnishi, Y.; Horinouchi, S. A novel o-aminophenol oxidase responsible for formation of the phenoxazinone chromophore of grixazone (2006), J. Biol. Chem., 281, 824-833.
Organisms: Streptomyces griseus, Streptomyces griseus IFO 13350
Substrates and products: 2-amino-4-methylphenol + O2 -> ? [Streptomyces griseus, Streptomyces griseus IFO 13350]; 3,4-dihydroxybenzaldehyde + O2 -> ? [Streptomyces griseus, Streptomyces griseus IFO 13350]; 3-amino-4-hydroxybenzaldehyde + O2 -> ? [Streptomyces griseus]; catechol + O2 -> ? [Streptomyces griseus, Streptomyces griseus IFO 13350]; L-DOPA + O2 -> ? [Streptomyces griseus, Streptomyces griseus IFO 13350]; o-aminophenol + O2 -> 2-aminophenoxazin-3-one + H2O [Streptomyces griseus]; protocatechuic acid + O2 -> ? [Streptomyces griseus, Streptomyces griseus IFO 13350]
Inhibitors (-): 3-amino-4-hydroxybenzensulfonic acid [Streptomyces griseus]; 4-hydroxy-3-nitrobenzaldehyde [Streptomyces griseus]; aniline [Streptomyces griseus]; L-tyrosine [Streptomyces griseus]; o-Nitrophenol [Streptomyces griseus]; p-Hydroxybenzaldehyde [Streptomyces griseus]; phenol [Streptomyces griseus]
Ki: 1.9 mM for p-Hydroxybenzaldehyde [Streptomyces griseus]; 3.2 mM for L-tyrosine [Streptomyces griseus]; 3.9 mM for 4-hydroxy-3-nitrobenzaldehyde [Streptomyces griseus]; 6.1 mM for o-Nitrophenol [Streptomyces griseus]; 14 mM for aniline [Streptomyces griseus]; 21 mM for phenol [Streptomyces griseus]; 31 mM for 3-amino-4-hydroxybenzensulfonic acid [Streptomyces griseus]
KM: 0.41 mM for 3,4-Dihydroxybenzaldehyde (in 50 mM sodium phosphate, pH 7.0, 30°C) [Streptomyces griseus]; 0.58 mM for 3-amino-4-hydroxybenzaldehyde (in 50 mM sodium phosphate, pH 7.0, 30°C) [Streptomyces griseus]; 0.75 mM for 2-amino-4-methylphenol (in 50 mM sodium phosphate, pH 7.0, 30°C) [Streptomyces griseus]; 3.5 mM for o-aminophenol (in 50 mM sodium phosphate, pH 7.0, 30°C) [Streptomyces griseus]; 5.5 mM for L-Dopa (in 50 mM sodium phosphate, pH 7.0, 30°C) [Streptomyces griseus]; 19 mM for catechol (in 50 mM sodium phosphate, pH 7.0, 30°C) [Streptomyces griseus]
kcat: 0.066 s-1 for L-Dopa (in 50 mM sodium phosphate, pH 7.0, 30°C) [Streptomyces griseus]; 0.8 s-1 for 3,4-Dihydroxybenzaldehyde (in 50 mM sodium phosphate, pH 7.0, 30°C) [Streptomyces griseus]; 12 s-1 for catechol (in 50 mM sodium phosphate, pH 7.0, 30°C) [Streptomyces griseus]; 14 s-1 for 3-amino-4-hydroxybenzaldehyde (in 50 mM sodium phosphate, pH 7.0, 30°C) [Streptomyces griseus]; 18 s-1 for 2-amino-4-methylphenol (in 50 mM sodium phosphate, pH 7.0, 30°C) [Streptomyces griseus]; 20 s-1 for o-aminophenol (in 50 mM sodium phosphate, pH 7.0, 30°C) [Streptomyces griseus]
Specific activity: 0.0000035 µmol/min/mg (crude cell extract, at 30°C) [Streptomyces griseus]; 0.066 µmol/min/mg (after 19000fold purification, at 30°C) [Streptomyces griseus]
Molecular weight: 23000 Da (Superdex 200 gel filtration) [Streptomyces griseus]
pH optimum: 8.5-10.5 [Streptomyces griseus]
pH range: 6-11 [Streptomyces griseus]
Temperature optimum: 55 °C (at pH 7.0) [Streptomyces griseus]
Thermal stability: 55 °C (the enzyme remains active below 55°C at pH 7.0 for 20 min at various temperatures) [Streptomyces griseus]
Cloning: expressed in Escherichia coli BL21(DE3)/pLysS cells [Streptomyces griseus]
Purification: Cu2+-charged HiTrap chelating HP column chromatography, HiTrap Q column chromatography and Resource PHE column chromatography [Streptomyces griseus]
Names used: GriF [Streptomyces griseus]

Le Roes-Hill, M.; Goodwin, C.; Burton, S. Phenoxazinone synthase: whats' in a name? (2009), Trends Biotechnol., 27, 248-258.
Organisms: Bauhinia monandra, Streptomyces antibioticus, Streptomyces griseus subsp. griseus, Tecoma stans, Trametes coccinea
Natural substrates and products: 2 2-aminophenol + 2 O2 -> isophenoxazine + 2 H2O + H2O2 [Streptomyces antibioticus, Trametes coccinea, Tecoma stans, Bauhinia monandra, Streptomyces griseus subsp. griseus]; 2-amino-4-methylphenol + O2 -> ? [Streptomyces griseus subsp. griseus]; 3,4-dihydroxybenzaldehyde + O2 -> ? [Streptomyces griseus subsp. griseus]; 3-amino-4-hydroxybenzaldehyde + O2 -> ? [Streptomyces griseus subsp. griseus]; 3-hydroxyanthranilic acid + O2 -> 2-amino-3-oxo-3H-phenoxazine-1,9-dicarboxylic acid + H2O [Streptomyces antibioticus, Streptomyces griseus subsp. griseus]; 3-hydroxykynurenine + O2 -> ? [Streptomyces antibioticus]; 4-methyl-3-hydroanthranilic acid methyl ester + O2 -> ? [Streptomyces antibioticus]; 4-methyl-3-hydroxyanthranilic acid + O2 -> ? [Streptomyces antibioticus]; catechol + O2 -> ? [Streptomyces antibioticus, Streptomyces griseus subsp. griseus]; ferrocyanide + O2 -> ? [Streptomyces antibioticus]; L-DOPA + O2 -> ? [Streptomyces antibioticus, Streptomyces griseus subsp. griseus]; protocatechuic acid + O2 -> ? [Streptomyces griseus subsp. griseus]; thiophenol + O2 -> ? [Streptomyces antibioticus]
Cofactors: FAD [Tecoma stans]; no cofactor required [Bauhinia monandra]; riboflavin 5'-phosphate [Trametes coccinea]
Metals and ions: Cu2+ (GriF is a type 3 copper oxidase and contains two copper atoms) [Streptomyces griseus subsp. griseus]; Cu2+ (the enzyme is a blue multicopper oxidase) [Streptomyces antibioticus]; Mn2+ (required) [Trametes coccinea, Tecoma stans]
Inhibitors (-): 2,3-Dimercaptopropanol [Bauhinia monandra]; 2-Aminophenol (inhibitory above 0.6 mM) [Trametes coccinea]; 2-Nitrophenol [Streptomyces griseus subsp. griseus]; 3-amino-4-hydroxybenzensulfonic acid [Streptomyces griseus subsp. griseus]; 3-hydroxyanthranilic acid [Bauhinia monandra]; 4-hydroxy-3-nitrobenzaldehyde [Streptomyces griseus subsp. griseus]; 4-hydroxybenzaldehyde [Streptomyces griseus subsp. griseus]; 8-hydroxyquinoline [Streptomyces antibioticus]; Ag+ [Bauhinia monandra]; alpha,alpha'-dipyridyl [Streptomyces antibioticus]; aniline [Streptomyces griseus subsp. griseus]; anthranilic acid [Bauhinia monandra]; ascorbic acid [Bauhinia monandra, Trametes coccinea]; Atebrin [Bauhinia monandra, Tecoma stans]; azide [Bauhinia monandra, Streptomyces antibioticus]; Co2+ [Tecoma stans]; Cu2+ [Bauhinia monandra, Streptomyces antibioticus]; CuSO4 [Trametes coccinea]; cyanide [Bauhinia monandra, Streptomyces antibioticus, Tecoma stans]; cysteine [Bauhinia monandra, Trametes coccinea]; EDTA [Streptomyces antibioticus]; Fe2+ [Bauhinia monandra, Streptomyces antibioticus]; Fe3+ [Tecoma stans]; FeSO4 [Trametes coccinea]; glutathione [Bauhinia monandra, Trametes coccinea]; Hg2+ [Bauhinia monandra, Tecoma stans]; K+ [Streptomyces antibioticus]; L-tyrosine [Streptomyces griseus subsp. griseus]; Mg2+ [Tecoma stans]; N-ethylmaleimide [Bauhinia monandra, Trametes coccinea]; Na3AsO3 [Trametes coccinea]; NaBH4 [Trametes coccinea]; NH4+ [Streptomyces antibioticus]; p-chloromercuribenzoate [Trametes coccinea]; p-hydroxymercuribenzoate [Bauhinia monandra]; phenol [Streptomyces griseus subsp. griseus]; Sodium diethyldithiocarbamate [Streptomyces antibioticus]; Zn2+ [Streptomyces antibioticus]
Function: physiological function (GriF plays a role in the biosynthesis of the antibiotic grixazone) [Streptomyces griseus subsp. griseus]; physiological function (PhsA plays a role in pigment production) [Trametes coccinea]; physiological function (PhsA plays a role in spore coat pigmentation and melanin production) [Streptomyces antibioticus]; physiological function (the enzyme plays a role in atechol production) [Bauhinia monandra]
Expression: up-regulated (gene expression is subject to glucose repression) [Streptomyces antibioticus]
pH optimum: 5-5.2 [Streptomyces antibioticus]; 6.2 [Tecoma stans, Bauhinia monandra]; 8.5-10.5 [Streptomyces griseus subsp. griseus]
Temperature optimum: 40 °C [Bauhinia monandra]; 42 °C [Streptomyces antibioticus]; 45 °C [Tecoma stans]; 55 °C [Streptomyces griseus subsp. griseus]
Names used: 2-aminophenol:oxygen oxidoreductase [Streptomyces antibioticus, Trametes coccinea, Tecoma stans, Bauhinia monandra, Streptomyces griseus subsp. griseus]; esophenoxazine synthase [Streptomyces antibioticus, Trametes coccinea, Tecoma stans, Bauhinia monandra, Streptomyces griseus subsp. griseus]; GriF [Streptomyces griseus subsp. griseus]; isophenoxazine synthase [Streptomyces antibioticus, Trametes coccinea, Tecoma stans, Bauhinia monandra, Streptomyces griseus subsp. griseus]; o-aminophenol oxidase [Streptomyces antibioticus, Trametes coccinea, Tecoma stans, Bauhinia monandra, Streptomyces griseus subsp. griseus]; o-aminophenol:O2 oxidoreductase [Streptomyces antibioticus, Trametes coccinea, Tecoma stans, Bauhinia monandra, Streptomyces griseus subsp. griseus]; oxidase, o-aminophenol [Streptomyces antibioticus, Trametes coccinea, Tecoma stans, Bauhinia monandra, Streptomyces griseus subsp. griseus]; phenoxazinone synthase [Streptomyces antibioticus, Trametes coccinea, Tecoma stans, Bauhinia monandra, Streptomyces griseus subsp. griseus]; PHS [Streptomyces antibioticus, Trametes coccinea, Tecoma stans, Bauhinia monandra, Streptomyces griseus subsp. griseus]; PhsA [Streptomyces antibioticus]

Jia, H.; Gao, Z.; Ma, Y.; Zhong, C.; Xie, Y.; Zhou, H.; Wei, P. Optimization of phenoxazinone synthase production by response surface methodology and its application in Congo red decolourization (2013), Electron. J. Biotechnol., 16, 2.
Organisms: Streptomyces antibioticus
Substrates and products: enzyme from crude cell extract exhibits Congo red decolourization activity at a rate of 27% without mediator. Several mediators improve PHS-catalyzed Congo red decolourization, with the highest rate of 73.89% obtained with 2,2'-azinobis-3-ethylbenzothiazoline-6-sulfonic acid as mediator under optimized conditions of 4000 U/l PHS activity, 0.01 mM mediator, 0.1 mM Congo red, and 8 h reaction time. 2,2'-Azinobis-3-ethylbenzothiazoline-6-sulfonic acid is also a substrate for the enzyme
pH optimum: 5 (assay at)
Temperature optimum: 25 °C (assay at)
Cloning: expression in Escherichia coli strain BL21(DE3). Optimization of phenoxazinone synthase production by response surface methodology via Box-Behnken design, overview
Names used: phenoxazinone synthase; PHS

Jia, H.; Gao, Z.; Ma, Y.; Zhong, C.; Wang, C.; Zhou, H.; Wei, P. Preparation and characterization of a highly stable phenoxazinone synthase nanogel (2016), Chem. Cent. J., 10, 34 .
Organisms: Streptomyces antibioticus
Protein: phsA (Q53692)
Natural substrates and products: 2-aminophenol + O2 -> 2-aminophenoxazin-3-one + H2O
Substrates and products: 2,2'-azino-bis(3-ethyl benzothiazoline-6-sulfonic acid) + O2 -> ?
Metals and ions: Co2+ (the enzyme is a multi-copper oxidase)
Inhibitors (-): DMSO (the native enzyme shows less than 5% residual activity in the presence of DMSO); ethanol (the native enzyme shows less than 5% residual activity in the presence of ethanol); ethyl acetate (the native enzyme shows less than 5% residual activity in the presence of ethyl acetate); methanol (the native enzyme shows less than 5% residual activity in the presence of methanol)
KM: 0.052 mM for 2-Aminophenol (enzyme on nanogel, at pH 4.5 and 25°C); 0.077 mM for 2-Aminophenol (free enzyme, at pH 4.5 and 25°C)
pH optimum: 4-4.5 (enzyme on nanogel); 4.5 (free enzyme)
Temperature optimum: 40 °C (free enzyme); 50 °C (enzyme on nanogel)
Thermal stability: 60 °C (the native enzyme loses about 90% of its activity whereas the enzyme on nanogel loses about 50% of its activity after 2 h preincubation at 60°C)
Storage: 4°C, enzyme on nanogel, 5 weeks, no loss of activity; 4°C, lyophilized enzyme, 5 weeks, 65% loss of activity; 4°C, native enzyme at pH 4.5, 5 weeks, 98% loss of activity
Names used: phenoxazinone synthase; PHS

Dey, S.; Mukherjee, A. Catechol oxidase and phenoxazinone synthase Biomimetic functional models and mechanistic studies (2016), Coord. Chem. Rev., 310, 80-115 .
Organisms: Streptomyces antibioticus
Protein: phsA (Q53692)
Natural substrates and products: 2-aminophenol + O2 -> 2-aminophenoxazin-3-one + H2O
Metals and ions: Co2+ (copper-containing enzyme)
Names used: phenoxazinone synthase; PHS

Kumar, S.; Ghosh, A.; Chen, J.; Ghosh, R. Structurally characterized mononuclear Mn(II) complex Functional model for catecholase and phenoxazinone synthase activities (2017), Inorg. Chim. Acta, 464, 49-54 .
Organisms: Streptomyces antibioticus
Natural substrates and products: 2-aminophenol + O2 => 2-aminophenoxazin-3-one + H2O
Substrates and products: Mn(3-methoxy-4-hydroxy benzaldehyde)2(OH2)2 shows phenoxazinone synthase activity
Names used: phenoxazinone synthase

Maji, A.; Chatterjee, A.; Khan, S.; Ghosh, B.; Ghosh, R. Synthesis, crystal structure, catecholase and phenoxazinone synthase activities of a mononuclear cobalt(III) complex containing in situ formed tridentate N-donor Schiff base (2017), J. Mol. Struct., 1146, 821-827 .
Organisms: Streptomyces antibioticus
Natural substrates and products: 2-aminophenol + O2 => 2-aminophenoxazin-3-one + H2O
Substrates and products: Co[N-(pyridine-2-yl)-benzylidine-1,3-propanediamine]2(ClO4)3 shows phenoxazinone synthase activity in both methanol and MeCN at room temperature
Names used: phenoxazinone synthase

Ghosh, K.; Harms, K.; Chattopadhyay, S. Synthesis, characterization and phenoxazinone synthase mimicking activity of cobalt(III) Schiff base complexes (2017), Polyhedron, 123, 162-175 .
Organisms: Streptomyces antibioticus
Natural substrates and products: 2-aminophenol + O2 -> 2-aminophenoxazin-3-one + H2O
Substrates and products: the cobalt complexes Co(2((2(2-hydroxyethylamino)ethylimino)methyl)-6-ethoxyphenyl)( 2-acetyl-1-naphthyl)(N3) and Co(1((2(diethylamino)ethylimino)methyl)naphthalen-2-ol)(1-benzoylacetone)(N3) show phenoxazinone synthase mimicking activity
Names used: phenoxazinone synthase

Mitra, M.; Kundu, T.; Kaur, G.; Sharma, G.; Choudhury, A.; Singh, Y.; Ghosh, R. Catecholase and phenoxazinone synthase activities of a ferromagnetically coupled tetranuclear Cu(II) complex (2016), RSC Adv., 6, 58831-58838 .
Organisms: Streptomyces antibioticus
Natural substrates and products: 2-aminophenol + O2 -> 2-aminophenoxazin-3-one + H2O
Substrates and products: the copper complex [Cu42+( N-(2-hydroxyethyl)-3-methoxysalicylaldimine)4] shows phenoxazinone synthase axctivity
Names used: phenoxazinone synthase